# Calcr
Organism: Mus musculus
Protein name: Calcitonin receptor

Ligands in cell-cell communication lists:
Calca (Calcitonin gene-related peptide 1): listed by Baccin 2020, Cain 2020, CellTalkDB, ConnectomeDB2025, LIANA mouse consensus, NicheNet v1, OmniPath ligrecextra, Skelly 2018, Yuzwa 2016; inferred from the human pair; stimulation; secreted ligand; curators' verdict: not expressed; PMID 2158663, 10342886, 11023820, 11033437, 12565884, 16531504, 7588285, 9487987, 38603770, 14722252, 15692146, 6148938, 1331173, 35324283, 26125036
Iapp (Islet amyloid polypeptide): listed by Baccin 2020, Cain 2020, CellTalkDB, ConnectomeDB2025, LIANA mouse consensus, NicheNet v1, OmniPath ligrecextra, Skelly 2018; inferred from the human pair; stimulation; secreted ligand; curators' verdict: not expressed; PMID 12529937, 10342886, 16531504, 25409149, 9487987, 24169554, 37537379
Adm (Pro-adrenomedullin): listed by Baccin 2020, Cain 2020, ConnectomeDB2025, LIANA mouse consensus, NicheNet v1, OmniPath ligrecextra, Skelly 2018; inferred from the human pair; stimulation; secreted ligand; curators' verdict: not expressed; PMID 12565884, 10781016, 15692146
Adm2 (Protein ADM2): listed by Baccin 2020, Cain 2020, LIANA mouse consensus, NicheNet v1, OmniPath ligrecextra, Skelly 2018; stimulation; secreted ligand; curators' verdict: not expressed; PMID 15692146, 21658025
Mbl2 (Mannose-binding protein C): listed by Baccin 2020, Cain 2020, ConnectomeDB2025, LIANA mouse consensus, OmniPath ligrecextra, Skelly 2018; inferred from the human pair; secreted ligand; curators' verdict: not expressed; PMID 11560994
Apob (Apolipoprotein B-100): listed by Cain 2020, LIANA mouse consensus, NicheNet v1, OmniPath ligrecextra, Skelly 2018; predicted; PMID 32196115
Calcb (Calcitonin gene-related peptide 2): listed by Baccin 2020, Cain 2020, ConnectomeDB2025, NicheNet v1, Skelly 2018; inferred from the human pair; other ligand; curators' verdict: not expressed; PMID 15692146
Calm1 (Calmodulin-1): listed by Cain 2020, NicheNet v1, OmniPath ligrecextra; predicted; PMID 32196115, 15670850
Adcyap1 (Pituitary adenylate cyclase-activating polypeptide): listed by NicheNet v1; predicted
Avp (Vasopressin-neurophysin 2-copeptin): listed by NicheNet v1; predicted
Cga (Glycoprotein hormones alpha chain): listed by NicheNet v1; predicted
Crh (Corticotropin-releasing hormone): listed by NicheNet v1; predicted
Fshb (Follitropin subunit beta): listed by NicheNet v1; predicted
Gcg (Pro-glucagon): listed by NicheNet v1; predicted
Ghrh (Somatoliberin): listed by NicheNet v1; predicted
Gip (Gastric inhibitory polypeptide): listed by NicheNet v1; predicted
Insl3 (Insulin-like 3): listed by NicheNet v1; predicted
Lhb (Lutropin subunit beta): listed by NicheNet v1; predicted
Nps (Neuropeptide S): listed by NicheNet v1; predicted
Pomc (Pro-opiomelanocortin): listed by NicheNet v1; predicted
Pth (Parathyroid hormone): listed by NicheNet v1; predicted
Pth2 (Tuberoinfundibular peptide of 39 residues): listed by NicheNet v1; predicted
Pthlh (Parathyroid hormone-related protein): listed by NicheNet v1; predicted
Rln1 (Prorelaxin 1): listed by NicheNet v1; predicted
Rln3 (Relaxin-3): listed by NicheNet v1; predicted
Sct (Secretin): listed by NicheNet v1; predicted
Thbs1 (Thrombospondin-1): listed by NicheNet v1; predicted
Tshb (Thyrotropin subunit beta): listed by NicheNet v1; predicted
Vip (VIP peptides): listed by NicheNet v1; predicted